TMEM91: pathway-derived functional interactions
Reactome functional interaction network. Organism: Homo sapiens.

TMEM91 is acted on by [expression control] GATA2.